7-aminocephalosporanic acid
Homo sapiens, Comparative Toxicogenomics Database, MeSH C030735

7-aminocephalosporanic acid results in increased expression of mRNA:
- AMPD3, FTH1, FTL, GCLM, HMOX1, MYC, NQO1, SEL1L3, SLC7A11, SQSTM1, TRIM16L, TXNRD1 (PMID 24211530)

7-aminocephalosporanic acid results in decreased expression of mRNA:
- SYNE2, TNNT2 (PMID 24211530)

Effects on cell and tissue processes:
- 7-aminocephalosporanic acid affects response to oxidative stress, in Bronchi, Epithelial Cells, Cell Line (PMID 24211530)
